ARHGAP12
Organism: Homo sapiens
Identifier: Q8IWW6
Protein name: Rho GTPase-activating protein 12

Regulation collected from pathway and interaction resources:
AR (Androgen receptor) regulates transcription of ARHGAP12 [HTRIdb; PMID 20610535]
FOXP3 (Forkhead box protein P3) regulates transcription of ARHGAP12 [HTRIdb; PMID 20554955]
hsa-miR-199a-5p targets the mRNA of ARHGAP12 [miRTarBase; PMID 23201090]
Binding partners, no direction known: WASL [HINT, HuRI; PMID 33961781]

Intercellular roles and location: intracellular